Ligand: propranolol
Type: synthetic organic

Targets:
5-HT1A receptor [HTR1A] (antagonist; pKi 7.5; human; PMID 9205951)
5-HT5A receptor [HTR5A] (antagonist; pKi 5.1; human; PMID 7988681)
β1-adrenoceptor [ADRB1] (antagonist; pA2 7.5-8.6; human; PMID 15716385, 12761341, 18687809)
β1-adrenoceptor (antagonist; pKi 8.0-8.5; turkey; PMID 18594507, 21152092)
β1-adrenoceptor [ADRB1] (antagonist; pKi 7.9-8.7; human; PMID 15060759, 10079020, 15655528, 27588207, 23614528, 21865315, 24250787, 10372227, 40887869, 41485077, 18687809, 21870877)
Sodium/bile acid and sulphated solute cotransporter 1 [SLC10A1] (inhibitor, inhibition, non-selective; pIC50 8.2; human; PMID 10565843)